Pathway figure: ESTABLISHMENT OF SPEMANN’S ORGANIZER AND PATTERNING OF THE VERTEBRATE EMBRYO
Paper: THE ESTABLISHMENT OF SPEMANN’S ORGANIZER AND PATTERNING OF THE VERTEBRATE EMBRYO. E. M. De Robertis, et al. Nat Rev Genet. ;1(3):171-181. PMC2291143, F7
Automatic matches of the figure's words to Homo sapiens gene names (unchecked): BMP1, BMP2, BMP3, BMP4, BMP5, BMP6, BMP7, BMP8A, BMP8B, BMP10, BMP15, GDF1, GDF2, GDF3, GDF5, GDF6, GDF7, TWSG1, RASEF, CR2, CRIPTOP2, CRIPTOP4, CR1, CRIPTO

Caption: a | Chordin binds bone morphogenetic protein (BMP) through cysteine-rich domains CR1 and CR3. After cleavage of Chordin by Xolloid (small arrows), the CR modules still bind BMP, but with tenfold reduced affinity. In principle, this lowered affinity might explain why Xolloid cleavage restores BMP signalling from inactive BMP-Chordin complexes. b | In the presence of Twisted-gastrulation (xTsg) protein, two new activities are observed. First, xTsg increases the binding of BMP to full-length Chordin, converting the Chordin-xTsg-BMP ternary complex into a better BMP antagonist. Second, after Xolloid cleavage, residual binding of BMP to CR modules is readily competed by xTsg. The binary xTsg-BMP complex does not interfere with BMP receptor binding at physiological concentrations, therefore eliminating inhibition by CR fragments and providing a permissive signal for BMP binding to its cognate receptors. The thicker arrows in b indicate the effects of xTsg on this biochemical pathway. Activated BMP receptor is phosphorylated (circled Ps), relaying the signal intracellularly.
